Category: Ripoptosome
Organism: Homo sapiens
Source: HGNC, mainclass

Members (4):
1. CASP8, CFLAR, FADD, RIPK1